Automatic matches of the figure's words to Homo sapiens gene names (unchecked): DKK1, FGFR2, PTEN, APC, PDK1, MTOR, CTNNB1

Caption: Key molecular alterations and signaling pathways involved in the pathogenesis and progression of gastric cancer, along with selected targeted therapies (adapted from Lei et al.8). Many biomarkers have been associated with gastric cancer, such as molecules in growth factors pathways and immune checkpoint control modulators. Growth factor receptors (e.g., HER2, MET, and FGFR2) typically activate essential downstream pathways through dimerization and tyrosine kinase signaling. The downstream pathways, including PI3K/AKT/mTOR, RAS/RAF/MEK/ERK, and JAK/STAT/IRF, mediate essential cellular processes, including growth, proliferation, differentiation and survival, and participate in the tumorigenesis and progression of many cancer types. DKK1 regulates the Wnt/β-catenin signaling pathway, which is also an essential pathway involved in cell proliferation, migration, and death. PD-L1 binds to PD-1 and suppresses T-cell receptor signaling, and this mechanism is commonly hijacked by cancer cells to escape immune recognition. On a related note, dysregulated expression of the MMR genes can impair cellular repair function during DNA replication, resulting in the MSI-H/dMMR phenotype. This phenotype contributes to gastric cancer through different mechanisms, including an upregulated PD-L1 expression. Likewise, EBV is associated with different oncogenic effects and it is known to increase PD-L1 expression through the JAK/STAT/IRF pathway. B7-H3 and VISTA are also immune checkpoint proteins and have been associated with immune invasion in gastric cancer. Another notable biomarker is CLDN18.2, a tight junction protein commonly expressed in differentiated gastric mucosa cells. CLDN18.2 may become more exposed when tight junctions are disrupted upon malignant transformation of gastric epithelial cells. In terms of biomarker-guided treatments for gastric cancer, trastuzumab and trastuzumab deruxtecan are recommended for patients with HER2-positivity. PD-L1-positivity and MSI-H/dMMR can guide the use of immunotherapies, such as pembrolizumab. Zolbetuximab has been approved for patients with CLDN18.2-positive disease in some countries. More targeted therapies, including savolitinib for MET-positive patients, are currently under clinical investigation. AKT, protein kinase B; APC, adenomatous polyposis coli; CLDN18.2, claudin 18.2; CKIα, casein kinase Iα; DKN-01, Dikkopf-1 monoclonal antibody 1; DKK1, Dikkopf-1; DVL, disheveled; EBV, Epstein-Bar virus; EBNA, Epstein-Bar nuclear antigen; ERK1/2, extracellular signal-regulated kinase 1/2; FGFR2, fibroblast growth factor receptor 2; HER2, human epidermal growth factor receptor 2; GSK-3β, glycogen synthase kinase 3β; IFH, interferon; IRF, interferon regulatory factor; JAK, Janus kinase; LRP5/6, low-density lipoprotein receptor-related protein 5/6; MEK1/2, mitogen-activated protein kinase 1/2; MSI-H/dMMR, microsatellite instability high/defective mismatch repair; mTOR, mammalian target of rapamycin; PD-1, programmed death-1; PD-L1, programmed death-ligand 1; PDK1, phosphoinositide-dependent protein kinase 1; PI3K, phosphoinositide 3-kinase; PIP2, phosphatidylinositol diphosphate; PIP3, phosphatidylinositol 3-phosphate; PTEN, phosphatase and tensin homolog; RAF, rapidly accelerated fibrosarcoma; RAS, rat sarcoma; STAT, signaling transducer and activator of transcription; TCF/LEF T-cell factor/lymphoid enhancer factor; TSC1/2, tuberous sclerosis complex 1/2; VISTA, V-domain immunoglobulin-containing suppressor of T-cell activation
Paper: Advances and challenges in gastric cancer testing: the role of biomarkers. Yu Sun, et al. Cancer Biol Med. 2025 Mar 15;22(3). PMC11976707, F2
Pathway figure: Key molecular alterations and signaling pathways involved in the pathogenesis and progression of gastric cancer, along with selected targeted therapies (adapted from Lei et al
